L-alanyl-L-histidine(out) + ATP + H2O = L-alanyl-L-histidine(in) + ADP + phosphate + H(+)
Rhea reaction RHEA:37279

Left side:
- L-alanyl-L-histidine [Ala-His zwitterion] (outside): CHEBI:74388; formula C9H14N4O3, charge 0; SMILES C[C@H]([NH3+])C(=O)N[C@@H](Cc1cnc[nH]1)C(=O)[O-]
- ATP [ATP(4−)]: CHEBI:30616; formula C10H12N5O13P3, charge -4; SMILES Nc1ncnc2c1ncn2[C@@H]1O[C@H](COP(=O)([O-])OP(=O)([O-])OP(=O)([O-])[O-])[C@@H](O)[C@H]1O
- H2O [water]: CHEBI:15377; formula H2O, charge 0; SMILES O
Right side:
- L-alanyl-L-histidine [Ala-His zwitterion] (inside): CHEBI:74388; formula C9H14N4O3, charge 0; SMILES C[C@H]([NH3+])C(=O)N[C@@H](Cc1cnc[nH]1)C(=O)[O-]
- ADP [ADP(3−)]: CHEBI:456216; formula C10H12N5O10P2, charge -3; SMILES Nc1ncnc2c1ncn2[C@@H]1O[C@H](COP(=O)([O-])OP(=O)([O-])[O-])[C@@H](O)[C@H]1O
- phosphate [hydrogenphosphate]: CHEBI:43474; formula HO4P, charge -2; SMILES O=P([O-])([O-])O
- H(+) [hydron]: CHEBI:15378; formula H, charge 1; SMILES [H+]
Reaction SMILES (left to right): C[C@H]([NH3+])C(=O)N[C@@H](CC1=CN=CN1)C(=O)[O-].NC1=NC=NC2=C1N=CN2[C@@H]1O[C@H](COP(=O)([O-])OP(=O)([O-])OP(=O)([O-])[O-])[C@@H](O)[C@H]1O.[H]O[H]>>C[C@H]([NH3+])C(=O)N[C@@H](CC1=CN=CN1)C(=O)[O-].NC1=NC=NC2=C1N=CN2[C@@H]1O[C@H](COP(=O)([O-])OP(=O)([O-])[O-])[C@@H](O)[C@H]1O.O=P([O-])([O-])O.[H+]
Status: approved, transport across a membrane, chemically balanced.

Literature: PMID:18667554
